Pathway figure: Melatonin signaling pathway in the occurrence and development of OA
Paper: Melatonin: Effects on Cartilage Homeostasis and Therapeutic Prospects in Cartilage-related Diseases. Wen-qing Xie, et al. Aging Dis. 2021 Feb;12(1):297-307. PMC7801270, F1
Text mining of the figure suggests these Homo sapiens genes: IL18, SIRT1, NAMPT, NFAT5
Text mining of the figure suggests these Mus musculus genes: Il18, Sirt1, Nampt, oh, Nfat5

Caption: The melatonin signaling pathway in the occurrence and development of OA.
